BATF (basic leucine zipper ATF-like transcription factor)
Homo sapiens, CollecTRI

Content: signed transcription factor to target gene interactions collected from curated and text-mined resources

Activated targets (7):
- IL10 (interleukin 10): CytReg; PMID 28166218
- IL17A (interleukin 17A): CytReg, ExTRI; PMID 19578362, 21572431, 22983707, 23203924, 24584090
- IL21 (interleukin 21): CytReg; PMID 22983707, 28166218
- IL23A (interleukin 23 subunit alpha): CytReg; PMID 22983707
- IL4 (interleukin 4): Pavlidis2021; PMID 26278622
- IRF4 (interferon regulatory factor 4): Pavlidis2021; PMID 26278622
- MAF (MAF bZIP transcription factor): Pavlidis2021; PMID 26278622

Targets with no sign in the literature, counted as activated by default (9):
- SNCA (synuclein alpha): ExTRI; PMID 20890291
- RARA (retinoic acid receptor alpha): ExTRI; PMID 23460729
- CD8A (CD8 subunit alpha): ExTRI; PMID 21873234
- SIRT1 (sirtuin 1): ExTRI, NTNU curated; PMID 21873234
- STAT3 (signal transducer and activator of transcription 3): GEREDB; PMID 12444555
- SLC11A1 (solute carrier family 11 member 1): ExTRI; PMID 23460729
- IGBP1 (immunoglobulin binding protein 1): ExTRI; PMID 23460729
- CCR9 (C-C motif chemokine receptor 9): ExTRI; PMID 23460729
- CD2 (CD2 molecule): TRRUST; PMID 22592317
